Neto2 (MGI:MGI:1921763)
Organism: Mus musculus
Type: Gene Ontology causal activity model

Annotated activities:
- Neto2 has ionotropic glutamate receptor binding; input Grik2; occurs in brain [physical interaction: PMID 21734292]
- Neto2 has ionotropic glutamate receptor binding; input Grik1; occurs in brain [physical interaction: PMID 21734292]
- Neto2 acts causally upstream of or within not positive regulation of excitatory postsynaptic potential (occurs in hippocampus) [mutant phenotype: PMID 21734292]
Other statements:
- Neto2 (located in postsynaptic density (part of brain)) [direct assay: PMID 21734292]
- Neto2 (located in synapse) [direct assay: PMID 21734292]